Relations of Homo sapiens MAPKBP1 in Comparative Toxicogenomics Database, through Pathway Commons
Gene-to-gene relations here were derived automatically, often by joining two papers through a shared chemical. They need not mean that one gene acts on the other.

MAPKBP1 has its expression controlled by INS [PMID 28628672].
MAPKBP1 has its state changed by AQP7 [PMID 11972053, 32406909]; AQP9 [PMID 11972053, 19341753, 32406909]; AS3MT [PMID 28537708, 32406909]; CTSL [PMID 23968587, 32406909]; GSTO1 [PMID 16930657, 32406909]; PNP [PMID 12928150, 19248796, 32406909]; SLCO1B1 [PMID 16479312, 32406909].
MAPKBP1 is affected by 3-isobutyl-1-methyl-7H-xanthine [PMID 28628672]; 4,4'-sulfonyldiphenol [PMID 28628672]; CGP 52608 [PMID 28238834]; FR900359 [PMID 37730182]; N,N,N',N'-tetrakis(2-pyridylmethyl)ethylenediamine [PMID 12756304]; Vincristine [PMID 23649840]; aflatoxin B1 [PMID 21641981]; aristolochic acid A [PMID 33212167]; arsenite(3-) [PMID 23341463, 32406909]; benzo[e]pyrene [PMID 30157460]; cisplatin [PMID 27392435, 27594783]; dexamethasone [PMID 28628672]; dicrotophos [PMID 28302478]; doxorubicin [PMID 29803840]; indometacin [PMID 28628672]; methapyrilene [PMID 30157460]; paracetamol [PMID 29067470, 33387578]; quercetin [PMID 30152185]; sunitinib [PMID 31533062]; trichostatin A [PMID 24935251]; urethane [PMID 28818685]; valproic acid [PMID 29154799].
MAPKBP1 is in a complex with G3BP1; RORA.